Discovery of Molecular Mechanisms of Traditional Chinese Medicinal Formula Si-Wu-Tang Using Gene Expression Microarray and Connectivity Map
Discovery of Molecular Mechanisms of Traditional Chinese Medicinal Formula Si-Wu-Tang Using Gene Expression Microarray and Connectivity Map. Zhining Wen, et al. PLoS One. 2011;6(3):e18278. PMC3065471, F3

The red color and green color indicate the up- and down-regulated genes after treatment with high-concentration of SWT in this pathway, respectively.

Text mining of the figure suggests these Homo sapiens genes: MAF, FTL, UBB, CAT, NHS, OGT
